Pathway figure: Hypoxia and aging
Paper: Hypoxia and aging. Eui-Ju Yeo. Exp Mol Med. 2019 Jun;51(6):67. PMC6586788, Fig. 1
Automatic matches of the figure's words to Homo sapiens gene names (unchecked): MTOR, MDM2, COCH

Caption: a Growth factor-induced HIF-1α protein synthesis pathways. b HIF-1α transactivation through an interaction with Hsp90 or p300 that is phosphorylated by ERK1/2. c Heterodimerization of HIF-1α and HIF-1β. d VHL-related degradation pathways. e Mdm2/p53-mediated ubiquitination and proteasomal degradation pathway
